Relations of Homo sapiens NBPF1 in Comparative Toxicogenomics Database, through Pathway Commons
Pathway Commons computed the links between genes from records about chemicals. Many just mean that two genes share a chemical or a treatment in the cited papers.

NBPF1 has its expression controlled by NOG [PMID 27188386].
NBPF1 has its state changed by AQP7 [PMID 11972053, 32406909]; AQP9 [PMID 11972053, 19341753, 32406909]; AS3MT [PMID 28537708, 32406909]; CTSL [PMID 23968587, 32406909]; GSTO1 [PMID 16930657, 32406909]; PNP [PMID 12928150, 19248796, 32406909]; SLCO1B1 [PMID 16479312, 32406909].
NBPF1 is affected by 17beta-estradiol [PMID 23019147, 31614463]; 2-methylcholine [PMID 21179406]; Arsenic [PMID 25304211]; Enterolactone [PMID 19167446]; afimoxifene [PMID 21233418]; all-trans-retinoic acid [PMID 33167477]; aristolochic acid A [PMID 33212167]; arsenite(3-) [PMID 32406909]; benzo[a]pyrene [PMID 27901495]; cadmium dichloride [PMID 26472689]; calcitriol [PMID 16002434]; cisplatin [PMID 27392435]; coumestrol [PMID 19167446]; dicrotophos [PMID 28302478]; dorsomorphin [PMID 27188386]; estrogen [PMID 21233418]; ethyl methanesulfonate [PMID 23649840]; formaldehyde [PMID 20655997, 23649840]; irinotecan [PMID 18927307]; iron dichloride [PMID 35984750]; leflunomide [PMID 28988120]; methotrexate [PMID 24449571]; methyl methanesulfonate [PMID 23649840]; methylarsonous acid [PMID 23487506]; paracetamol [PMID 29067470].
NBPF1 is affected by perfluorononanoic acid [PMID 32588087]; pesticide [PMID 27406225]; phenylmercury acetate [PMID 27188386]; sodium arsenite [PMID 28595984, 34032870]; trichostatin A [PMID 24935251, 26272509, 27188386]; valproic acid [PMID 23179753, 24383497, 26272509, 27188386, 28001369].
NBPF1 is in a complex with G3BP1.